Text mining of the figure suggests these Homo sapiens genes: TYRO3, ADCY4, ADCY9, ADCY5, ADCY8, ADCY1, ADCY7, ADCY10, ADCY3, ADCY2, ADCY6

Caption: The control of lipogenesis and gluconeogenesis by the insulin-signaling pathway. (A and B) Signaling events observed in the liver of (A) insulin-sensitive or (B) insulin-resistant models. (C) A hypothetical model suggesting how mTORC1 activation could drive both lipogenesis and gluconeogenesis in obese/insulin-resistant models. Glut4: glucose transporter-4; TSC1/2, tuberous sclerosis complex 1/2.
Paper: mTORC1 activates SREBP-1c and uncouples lipogenesis from gluconeogenesis. Mathieu Laplante, et al. Proc Natl Acad Sci U S A. 2010 Feb 23;107(8):3281-3282. PMC2840435, F1
Pathway figure: Control of lipogenesis and gluconeogenesis by the insulin-signaling pathway
